Clathrin, endocytosis-mediating complex, CLTA variant
Organism: Homo sapiens
Complex Portal accession: CPX-26707
Also called: CLTA-CLTCL2 complex; CLTA-CLH17 complex
Assembly: Heterohexamer

Building block of the polyhedral coat of coated pits and vesicles, forming a polymeric mechanical scaffold on the vesicle surface. Endocytosis-mediating complex; involved in the intracellular trafficking of a wide range of cargo, clathrin is a major route for internalization of many membrane lipids and proteins. Clathrin is also involved in various cellular and biological processes such as chromosomal segregation during mitosis and organelle biogenesis. While clathrin's heavy chain is well-conserved, light-chain specificity is said to be both tissue and specific-specific, and there is some suggestion that lattices formed from mixtures of clathrin with CLTA (CPX-26707) and CLTB have different assembly properties and are more efficient in membrane deformation compared to lattices with only one type of neuronal light chain.

Properties: Clathrin’s light and heavy chains interact to form a "fidget-spinner like" triskelion composed of three highly extended subunits that radiate from a central hub. The N-terminus of the heavy chain is located in the terminal domain, while the C-terminus lies at the vertex. The heavy chain's terminal domain is a seven-blade beta-propeller, connected to a linker formed of alpha-helical zig-zag. The proximal segment is largely formed of the clathrin heavy-chain repeat (CHCR) larger repeating motif of about 145 amino acids or five alpha-helical zigzags. A clathrin “leg” is approximately 500 angstroms long and, with the exception of a globular element at the N-terminus of the heavy chain, it is uniform in thickness. The leg's characteristic curl consists of a proximal segment, a knee, a distal segment, an ankle, a linker, and a terminal domain. Triskelions assemble into a coat in which the legs interdigitate to create a lattice of open hexagonal and pentagonal faces in a range of designs. Clathrin assemblies include mini-coats with tetrahedral symmetry, hexagonal barrels with D6 symmetry, and footballs with icosahedral symmetry.

Gene Ontology: clathrin coat assembly (GO:0048268); clathrin complex (GO:0071439); clathrin-dependent endocytosis (GO:0072583); clathrin coat disassembly (GO:0072318)

Components:
1. CLTA (Clathrin light chain A, UniProt P09496), 3 copies
2. CLTC (Clathrin heavy chain 1, UniProt Q00610), 3 copies

Evidence: biological system reconstruction evidence based on orthology evidence used in manual assertion (ECO:0005544)
References: PMID 34970544, PMID 30975920, PMID 36759616, PMID 32907943